CELL WALL in Faecalibacterium prausnitzii
Subsystem of OptFlux repository model iFap484, a genome-scale metabolic model of Faecalibacterium prausnitzii. It holds 34 reactions and 43 genes.

- Phosphoenolpyruvate_C3H5O6P [cytosol] + N-Acetyl-D-glucosamine_C8H15NO6 [extraorganism] => Pyruvate_C3H4O3 [cytosol] + N-Acetyl-D-glucosamine 6-phosphate_C8H16NO9P [cytosol]. N-Acetyl-D-glucosamine transport via PEP:Pyr PTS  (periplasm), encoded by FAEPRAA2165_00107.
- N-Acetyl-D-mannosamine 6-phosphate_C8H16NO9P <=> N-Acetyl-D-glucosamine 6-phosphate_C8H16NO9P in the cytosol. N-acetylmannosamine 6-phosphate epimerase (EC 5.1.3.9), encoded by FAEPRAA2165_02442.
- H2O_H2O + N-Acetyl-D-glucosamine 6-phosphate_C8H16NO9P => Acetate_C2H4O2 + D-Glucosamine 6-phosphate_C6H14NO8P in the cytosol. N-acetylglucosamine-6-phosphate deacetylase (EC 3.5.1.25), encoded by FAEPRAA2165_00105 and FAEPRAA2165_01765.
- H2O_H2O + D-Glucosamine 6-phosphate_C6H14NO8P => Ammonium_H3N + D-Fructose 6-phosphate_C6H13O9P in the cytosol. glucosamine-6-phosphate deaminase (EC 3.5.99.6), encoded by FAEPRAA2165_00106.
- D-Fructose 6-phosphate_C6H13O9P + L-Glutamine_C5H10N2O3 => L-Glutamate_C5H9NO4 + D-Glucosamine 6-phosphate_C6H14NO8P in the cytosol. glutamine-fructose-6-phosphate transaminase (EC 2.6.1.16), encoded by FAEPRAA2165_01327.
- D-Glutamate_C5H9NO4 <=> L-Glutamate_C5H9NO4 in the cytosol. glutamate racemase (EC 5.1.1.3), encoded by FAEPRAA2165_01017.
- D-Glucosamine 1-phosphate_C6H14NO8P <=> D-Glucosamine 6-phosphate_C6H14NO8P in the cytosol. phosphoglucosamine mutase (EC 5.4.2.10), encoded by FAEPRAA2165_00615.
- Ammonium_H3N + D-Fructose 6-phosphate_C6H13O9P => H2O_H2O + D-Glucosamine 6-phosphate_C6H14NO8P in the cytosol. NAD-dependent deacetylase, encoded by FAEPRAA2165_01387.
- ATP_C10H16N5O13P3 [cytosol] + H2O_H2O [cytosol] + N-Acetyl-D-glucosamine_C8H15NO6 [extraorganism] => ADP_C10H15N5O10P2 [cytosol] + H+ [cytosol] + Phosphate_H3O4P [cytosol] + N-Acetyl-D-glucosamine_C8H15NO6 [cytosol]. N-Acetyl-D-glucosamine transport via diffusion (extracellular to periplasm), encoded by FAEPRAA2165_01723.
- ATP_C10H16N5O13P3 + 2 D-Alanine_C3H7NO2 <=> ADP_C10H15N5O10P2 + H+ + Phosphate_H3O4P + D-Alanyl-D-alanine_C6H12N2O3 in the cytosol. D-alanine-D-alanine ligase (reversible) (EC 6.3.2.4), encoded by FAEPRAA2165_01016.
- ATP_C10H16N5O13P3 + UDP-N-acetylmuramoyl-L-alanyl-D-gamma-glutamyl-meso-2,6-diaminopimelate_C35H55N7O26P2 + D-Alanyl-D-alanine_C6H12N2O3 => ADP_C10H15N5O10P2 + H+ + Phosphate_H3O4P + UDP-N-acetylmuramoyl-L-alanyl-D-glutamyl-meso-2,6-diaminopimeloyl-D-alanyl-D-alanine_C41H65N9O28P2 in the cytosol. UDP-N-acetylmuramoyl-L-alanyl-D-glutamyl-meso-2,6-diaminopimeloyl-D-alanyl-D-alanine synthetase (EC 6.3.2.10), encoded by FAEPRAA2165_00628.
- UDP-N-acetylmuramoyl-L-alanyl-D-glutamyl-meso-2,6-diaminopimeloyl-D-alanyl-D-alanine_C41H65N9O28P2 + Undecaprenyl phosphate_C55H91O4P => UMP_C9H13N2O9P + Undecaprenyl-diphospho-N-acetylmuramoyl-L-alanyl-D-glutamyl-meso-2,6-diaminopimeloyl-D-alanyl-D-alanine_C87H143N7O23P2 in the cytosol. phospho-N-acetylmuramoyl-pentapeptide-transferase (meso-2,6-diaminopimelate) (EC 2.7.8.13), encoded by FAEPRAA2165_01293.
- UDP-N-acetyl-D-glucosamine_C17H27N3O17P2 + Undecaprenyl-diphospho-N-acetylmuramoyl-L-alanyl-D-glutamyl-meso-2,6-diaminopimeloyl-D-alanyl-D-alanine_C87H143N7O23P2 => H+ + UDP_C9H14N2O12P2 + Undecaprenyl-diphospho-N-acetylmuramoyl-(N-acetylglucosamine)-L-ala-D-glu-meso-2,6-diaminopimeloyl-D-ala-D-ala_C95H156N8O28P2 in the cytosol. UDP-N-acetylglucosamine-N-acetylmuramyl-(pentapeptide)pyrophosphoryl-undecaprenol N-acetylglucosamine transferase (EC 2.4.1.227), encoded by FAEPRAA2165_00625.
- 2 H2O_H2O + Undecaprenyl-diphospho-N-acetylmuramoyl-(N-acetylglucosamine)-L-ala-D-glu-meso-2,6-diaminopimeloyl-D-ala-D-ala_C95H156N8O28P2 => Undecaprenyl diphosphate_C55H92O7P2 + 2 D-Alanine_C3H7NO2 + Crosslinked peptideglycan_C203H318N28O87P2 in the cytosol. peptidoglycan glycosyltransferase (EC 3.4.16.4), encoded by FAEPRAA2165_00232 and FAEPRAA2165_00501 and FAEPRAA2165_01711 and FAEPRAA2165_02209 and FAEPRAA2165_02977 and FAEPRAA2165_03449.
- H2O_H2O + Undecaprenyl diphosphate_C55H92O7P2 => H+ + Phosphate_H3O4P + Undecaprenyl phosphate_C55H91O4P in the cytosol. undecaprenyl-diphosphatase (EC 3.6.1.27), encoded by FAEPRAA2165_00284.
- L-Alanine_C3H7NO2 <=> D-Alanine_C3H7NO2 in the cytosol. alanine racemase (EC 5.1.1.1), encoded by FAEPRAA2165_00610.
- ATP_C10H16N5O13P3 [cytosol] + H2O_H2O [cytosol] + L-alanine-D-glutamate-meso-2,6-diaminoheptanedioate_C15H25N4O8 [extraorganism] => ADP_C10H15N5O10P2 [cytosol] + H+ [cytosol] + Phosphate_H3O4P [cytosol] + L-alanine-D-glutamate-meso-2,6-diaminoheptanedioate_C15H25N4O8 [cytosol]. tripeptide (LalaDgluMdap) transport via ABC system (periplasm), encoded by FAEPRAA2165_01809 and FAEPRAA2165_01210 and FAEPRAA2165_01378 and FAEPRAA2165_01211 and FAEPRAA2165_01379 and FAEPRAA2165_01212 and FAEPRAA2165_01380.
- ATP_C10H16N5O13P3 [cytosol] + H2O_H2O [cytosol] + L-alanine-D-glutamate-meso-2,6-diaminoheptanedioate-D-alanine_C18H30N5O9 [extraorganism] => ADP_C10H15N5O10P2 [cytosol] + H+ [cytosol] + Phosphate_H3O4P [cytosol] + L-alanine-D-glutamate-meso-2,6-diaminoheptanedioate-D-alanine_C18H30N5O9 [cytosol]. tetrapeptide (LalaDgluMdapDala) transport via ABC system (periplasm), encoded by FAEPRAA2165_01809 and FAEPRAA2165_01210 and FAEPRAA2165_01378 and FAEPRAA2165_01211 and FAEPRAA2165_01379 and FAEPRAA2165_01212 and FAEPRAA2165_01380.
- H+ + Pyruvate_C3H4O3 + Glyceraldehyde 3-phosphate_C3H7O6P => CO2_CO2 + 1-deoxy-D-xylulose 5-phosphate_C5H11O7P in the cytosol. 1-deoxy-D-xylulose 5-phosphate synthase (EC 2.2.1.7), encoded by FAEPRAA2165_02295.
- Phosphoenolpyruvate_C3H5O6P + UDP-N-acetyl-D-glucosamine_C17H27N3O17P2 => Phosphate_H3O4P + UDP-N-acetyl-3-O-(1-carboxyvinyl)-D-glucosamine_C20H29N3O19P2 in the cytosol. UDP-N-acetylglucosamine 1-carboxyvinyltransferase (EC 2.5.1.7), encoded by FAEPRAA2165_03439.
- H+ + NADPH_C21H30N7O17P3 + UDP-N-acetyl-3-O-(1-carboxyvinyl)-D-glucosamine_C20H29N3O19P2 => NADP+_C21H28N7O17P3 + UDP-N-acetylmuramate_C20H31N3O19P2 in the cytosol. UDP-N-acetylenolpyruvoylglucosamine reductase (EC 1.1.1.158), encoded by FAEPRAA2165_02363.
- ATP_C10H16N5O13P3 + L-Alanine_C3H7NO2 + UDP-N-acetylmuramate_C20H31N3O19P2 => ADP_C10H15N5O10P2 + H+ + Phosphate_H3O4P + UDP-N-acetylmuramoyl-L-alanine_C23H36N4O20P2 in the cytosol. UDP-N-acetylmuramoyl-L-alanine synthetase (EC 6.3.2.8), encoded by FAEPRAA2165_01049.
- ATP_C10H16N5O13P3 + D-Glutamate_C5H9NO4 + UDP-N-acetylmuramoyl-L-alanine_C23H36N4O20P2 => ADP_C10H15N5O10P2 + H+ + Phosphate_H3O4P + UDP-N-acetylmuramoyl-L-alanyl-D-glutamate_C28H43N5O23P2 in the cytosol. UDP-N-acetylmuramoyl-L-alanyl-D-glutamate synthetase (EC 6.3.2.9), encoded by FAEPRAA2165_01556.
- ATP_C10H16N5O13P3 + meso-2,6-Diaminoheptanedioate_C7H14N2O4 + UDP-N-acetylmuramoyl-L-alanyl-D-glutamate_C28H43N5O23P2 => ADP_C10H15N5O10P2 + H+ + Phosphate_H3O4P + UDP-N-acetylmuramoyl-L-alanyl-D-gamma-glutamyl-meso-2,6-diaminopimelate_C35H55N7O26P2 in the cytosol. UDP-N-acetylmuramoyl-L-alanyl-D-glutamyl-meso-2,6-diaminopimelate synthetase (EC 6.3.2.13), encoded by FAEPRAA2165_00622.
- N-Acetylneuraminate_C11H19NO9 => Pyruvate_C3H4O3 + N-Acetyl-D-mannosamine_C8H15NO6 in the cytosol. N-Acetylneuraminate lyase (EC 4.1.3.3), encoded by FAEPRAA2165_02440.
- H+ + D-Glucose 1-phosphate_C6H13O9P + UTP_C9H15N2O15P3 => Diphosphate_H4O7P2 + UDPglucose_C15H24N2O17P2 in the cytosol. UTP-glucose-1-phosphate uridylyltransferase (irreversible) (EC 2.7.7.9), encoded by FAEPRAA2165_00745.
- ATP_C10H16N5O13P3 + 4-(cytidine 5'-diphospho)-2-C-methyl-D-erythritol_C14H25N3O14P2 => ADP_C10H15N5O10P2 + H+ + 2-phospho-4-(cytidine 5'-diphospho)-2-C-methyl-D-erythritol_C14H22N3O17P3 in the cytosol. 4-(cytidine 5'-diphospho)-2-C-methyl-D-erythritol kinase (EC 2.7.1.148), encoded by FAEPRAA2165_03173.
- NADH_C21H29N7O14P2 + 2-C-methyl-D-erythritol 2,4-cyclodiphosphate_C5H12O9P2 => H2O_H2O + NAD+_C21H27N7O14P2 + 1-hydroxy-2-methyl-2-(E)-butenyl 4-diphosphate_C5H12O8P2 in the cytosol. 2C-methyl-D-erythritol 2,4 cyclodiphosphate dehydratase, encoded by FAEPRAA2165_02164.
- H+ + NADH_C21H29N7O14P2 + 1-hydroxy-2-methyl-2-(E)-butenyl 4-diphosphate_C5H12O8P2 => H2O_H2O + NAD+_C21H27N7O14P2 + Dimethylallyl diphosphate_C5H12O7P2 in the cytosol. 1-hydroxy-2-methyl-2-(E)-butenyl 4-diphosphate reductase (dmpp) (EC 1.17.1.2), encoded by FAEPRAA2165_00348.
- Dimethylallyl diphosphate_C5H12O7P2 + Isopentenyl diphosphate_C5H12O7P2 => Diphosphate_H4O7P2 + Geranyl diphosphate_C10H17O7P2 in the cytosol. dimethylallyltranstransferase (EC 2.5.1.1), encoded by FAEPRAA2165_02057.
- Isopentenyl diphosphate_C5H12O7P2 + Geranyl diphosphate_C10H17O7P2 => Diphosphate_H4O7P2 + Farnesyl diphosphate_C15H28O7P2 in the cytosol. geranyltranstransferase (EC 2.5.1.10), encoded by FAEPRAA2165_02057.
- 8 Isopentenyl diphosphate_C5H12O7P2 + Farnesyl diphosphate_C15H28O7P2 => 8 Diphosphate_H4O7P2 + Undecaprenyl diphosphate_C55H92O7P2 in the cytosol. Undecaprenyl diphosphate synthase (EC 2.5.1, 2.5.1.31, 2.5.1.), encoded by FAEPRAA2165_02170.
- H+ + NADH_C21H29N7O14P2 + 1-hydroxy-2-methyl-2-(E)-butenyl 4-diphosphate_C5H12O8P2 => H2O_H2O + NAD+_C21H27N7O14P2 + Isopentenyl diphosphate_C5H12O7P2 in the cytosol. 1-hydroxy-2-methyl-2-(E)-butenyl 4-diphosphate reductase (ipdp) (EC 1.17.1.2), encoded by FAEPRAA2165_00348.
- Isopentenyl diphosphate_C5H12O7P2 + all-trans-Hexaprenyl diphosphate_C30H49O7P2 => Diphosphate_H4O7P2 + all-trans-Heptaprenyl diphosphate_C35H60O7P2 in the cytosol. trans-hexaprenyltranstransferase (EC 2.5.1.-), encoded by FAEPRAA2165_01664.